Thermodynamics of the reactions of 3-oxoacid CoA-transferase (EC 2.8.3.5), NIST TECRDB

succinyl-CoA(aq) + acetoacetate(aq) = succinate(aq) + acetoacetyl-CoA(aq)
  Stern J.R.; Coon M.J.; del Campillo A.; J. Am. Chem. Soc.; 75 1517 (1953). Method: spectrophotometric.
  - K' 0.01, T 298.15 K, pH 8.1, rating C
succinyl-CoA(aq) + acetoacetate(aq) = succinate(aq) + acetoacetyl-CoA(aq)
  Lynen F.; Ochoa S.; Biochim. Biophys. Acta; 12 299 (1953). Method: spectrophotometry.
  - K' 0.01, T 298.15 K, pH 8.1, rating C
succinyl-CoA(aq) + acetoacetate(aq) = succinate(aq) + acetoacetyl-CoA(aq)
  Stern J.R.; J. Biol. Chem.; 221 33 (1956). Method: spectrophotometry. Buffer: Tris (0.067 mol dm-3) + HCl + glycine (0.1 mol dm-3).
  - K' 0.0028, T 303.15 K, pH 7, rating C
  - K' 0.004, T 303.15 K, pH 7.5, rating C
  - K' 0.0048, T 303.15 K, pH 8.1, pMg 2.28, rating C
  - K' 0.0055, T 303.15 K, pH 9.2, rating C
  - K' 0.0049, T 303.15 K, pH 7.5, pMg 2.28, rating C
  - K' 0.0039, T 303.15 K, pH 8.1, rating C
  - K' 0.003, T 303.15 K, pH 9.2, pMg 2.28, rating C
  - K' 0.0046, T 303.15 K, pH 7, pMg 2.28, rating C
succinyl-CoA(aq) + acetoacetate(aq) = succinate(aq) + acetoacetyl-CoA(aq)
  Hersh L.B.; Jencks W.P.; J. Biol. Chem.; 242 3468 (1967). Method: spectrophotometry. Buffer: Tris.
  - K' 0.067, T 298.15 K, pH 8.1, rating C
succinyl-CoA(aq) + acetoacetate(aq) = succinate(aq) + acetoacetyl-CoA(aq)
  Stern J.R.; Coon M.J.; del Campillo A.; Schneider M.C.; J. Biol. Chem.; 221 15 (1956). Method: spectrophotometry. Buffer: Tris and glycine + glycine (0.1 mol dm-3).
  - K' 0.0042, T 303.15 K, pH 7.5, rating B
  - K' 0.0043, T 303.15 K, pH 8.1, rating B
  - K' 0.0088, T 303.15 K, pH 8.1, pMg 2.28, rating B
  - K' 0.0086, T 303.15 K, pH 9.2, rating B
  - K' 0.0028, T 303.15 K, pH 7, rating B
  - K' 0.015, T 303.15 K, pH 9.2, pMg 2.28, rating B
  - K' 0.0049, T 303.15 K, pH 7, pMg 2.28, rating B
  - K' 0.0059, T 303.15 K, pH 7.5, pMg 2.28, rating B